MNXR168234: reaction in the MetaNetX namespace

Reaction: 1,2-dioctanoyl-sn-glycerol + phosphate = 1,2-dioctanoyl-sn-glycero-3-phosphate + H2O
Mass and charge balanced.

The same reaction in each source database:
- Rhea 42860: 1,2-dioctanoyl-sn-glycero-3-phosphate + H2O = 1,2-dioctanoyl-sn-glycerol + phosphate
